Pathway figure: A working model on how PP2A-C5 might be involved in salt signaling pathway in Arabidopsis
Paper: Overexpression of the PP2A-C5 gene confers increased salt tolerance in Arabidopsis thaliana. Rongbin Hu, et al. Plant Signal Behav. 2017;12(2):e1276687. PMC5351730, F3

Caption: A working model on how PP2A-C5 might be involved in salt signaling pathway in Arabidopsis. The specific PP2A holoenzyme containing the C5 subunit up-regulates activities of AtCLCc and/or AtCLCa on vacuolar membrane by removing phosphates from its substrate proteins, leading to more anions (i.e., Cl− and NO3−) to move into vacuole, thereby resulting in increased salt tolerance or better growth and development under treatment of NaCl, KCl, and KNO3. AtCLCc, H+/Cl− antiporter; AtCLCa, H+/NO3− antiporter; NHX, H+/Na+ antiporter; V-ATPase, vacuolar ATPase; V-PPase, vacuolar pyrophosphatase.
